# formin 2
KEGG ortholog K02184
Symbol: FMN2

Pathways
  Dorso-ventral axis formation (map04320)
  Cytoskeleton in muscle cells (map04820)

Diseases
  Autosomal recessive intellectual developmental disorder (H00768)

Functional classification
  KEGG Orthology (KO) > Brite Hierarchies > Protein families: signaling and cellular processes > Cytoskeleton proteins
  Cytoskeleton proteins > Eukaryotic cytoskeleton proteins > Actin filaments / Microfilaments > Actin-binding proteins > Formins

Genes in model organisms
  Homo sapiens (human): FMN2
  Mus musculus (house mouse): Fmn2
  Drosophila melanogaster (fruit fly): capu
  Rattus norvegicus (rat): Fmn2
  Danio rerio (zebrafish): fmn2b, fmn2a

References
  Zeth K et al. Molecular basis of actin nucleation factor cooperativity: crystal structure of the Spir-1 kinase non-catalytic C-lobe domain (KIND)*formin-2 formin SPIR interaction motif (FSI) complex. J Biol Chem 286:30732-9 (2011) doi:10.1074/jbc.M111.257782
